PPP1R12C (protein phosphatase 1 regulatory subunit 12C)
Homo sapiens, PhosphoSitePlus regulatory sites

Protein type: Protein phosphatase, regulatory subunit
UniProt: Q9BZL4

Modified sites with a known effect (1):
- S452 phosphorylation: AGLQRSAsSSWLEGT | function: molecular association, regulation | protein binding: 14-3-3 zeta (induced) | note: mitotic progression | PMID 22137581
